EC 1.14.15.22: vitamin D 1,25-hydroxylase (BRENDA)
Synonyms: CYP105A1, cytochrome P450SU-1, Streptomyces griseolus cytochrome P450SU-1, vitamin D3 dihydroxylase

Protein:
- cyp105A1 (P18326); Streptomyces griseolus [Sawada 2004, Hayashi 2016, Hayashi 2008, Sugimoto 2008, Hayashi 2010]

Substrates and products:
- 1alpha,25-dihydroxyvitamin D3 + 2 reduced ferredoxin [iron-sulfur] cluster + 2 H+ + O2 -> 1alpha,25(R),26-trihydroxyvitamin D3 + 1alpha,25(S),26-trihydroxyvitamin D3 + 2 oxidized ferredoxin [iron-sulfur] cluster + H2O (product: reaction of mutant R73V/R84A, 25R- and 25S-enantiomers are found in a ratio of 5:1); Streptomyces griseolus [Hayashi 2010]
- 1alpha-hydroxyvitamin D3 + 2 reduced ferredoxin [iron-sulfur] cluster + 2 H+ + O2 -> 1alpha,25-dihydroxyvitamin D3 + 2 oxidized ferredoxin [iron-sulfur] cluster + H2O; Streptomyces griseolus [Hayashi 2008, Sugimoto 2008, Hayashi 2010]
- 25-hydroxyvitamin D2 + 2 reduced ferredoxin [iron-sulfur] cluster + 2 H+ + O2 -> 1alpha,25-dihydroxyvitamin D2 + 2 oxidized ferredoxin [iron-sulfur] cluster + H2O (product: reaction of mutants R73A/R84A and R73V/R84A); Streptomyces griseolus [Hayashi 2016]
- 25-hydroxyvitamin D2 + 2 reduced ferredoxin [iron-sulfur] cluster + 2 H+ + O2 -> 25,26-dihydroxyvitamin D2 + 2 oxidized ferredoxin [iron-sulfur] cluster + H2O (product: reaction of mutants R73A/R84A and R73V/R84A); Streptomyces griseolus [Hayashi 2016]
- 25-hydroxyvitamin D3 + 2 reduced ferredoxin [iron-sulfur] cluster + 2 H+ + O2 -> 1alpha,25-dihydroxyvitamin D3 + 2 oxidized ferredoxin [iron-sulfur] cluster + H2O; Streptomyces griseolus [Hayashi 2016, Hayashi 2008, Sugimoto 2008, Hayashi 2010]
- calcidiol + 2 reduced ferredoxin [iron-sulfur] cluster + 2 H+ + O2 -> calcitriol + 2 oxidized ferredoxin [iron-sulfur] cluster + H2O; Streptomyces griseolus [Sawada 2004]
- calciol + O2 + 2 reduced ferredoxin [iron-sulfur] cluster + 2 H+ -> calcidiol + 2 oxidized ferredoxin [iron-sulfur] cluster + H2O; Streptomyces griseolus [Sawada 2004]
- vitamin D2 + O2 + 2 reduced ferredoxin [iron-sulfur] cluster + 2 H+ -> 25-hydroxyvitamin D2 + 2 oxidized ferredoxin [iron-sulfur] cluster + H2O; Streptomyces griseolus [Sawada 2004, Hayashi 2016]
- vitamin D3 + O2 + 2 reduced ferredoxin [iron-sulfur] cluster + 2 H+ -> 1alpha-hydroxyvitamin D3 + 2 oxidized ferredoxin [iron-sulfur] cluster + H2O; Streptomyces griseolus [Hayashi 2008, Sugimoto 2008]
- vitamin D3 + O2 + 2 reduced ferredoxin [iron-sulfur] cluster + 2 H+ -> 25-hydroxyvitamin D3 + 2 oxidized ferredoxin [iron-sulfur] cluster + H2O; Streptomyces griseolus [Hayashi 2016, Hayashi 2008, Sugimoto 2008, Hayashi 2010]

KM:
- 0.00054 mM for calciol (vitamin D3 25-hydroxylation, pH 7.4, 30°C); Streptomyces griseolus [Sawada 2004]
- 0.00059 mM for vitamin D2 (vitamin D2 25-hydroxylation, pH 7.4, 30°C); Streptomyces griseolus [Sawada 2004]
- 0.00091 mM for calcidiol (25-hydroxyvitamin D3 1alpha-hydroxylation, pH 7.4, 30°C); Streptomyces griseolus [Sawada 2004]
- 0.0012 mM for 1alpha,25-dihydroxyvitamin D3 (26-hydroxylation, mutant R73V/R84A, pH not specified in the publication, temperature not specified in the publication); Streptomyces griseolus [Hayashi 2010]
- 0.0022 mM for 25-hydroxyvitamin D3 (1alpha-hydroxylation, mutant R73V/R84A, pH not specified in the publication, temperature not specified in the publication); Streptomyces griseolus [Hayashi 2010]
- 0.0035 mM for vitamin D3 (25-hydroxylation, mutant R73V/R84A, pH not specified in the publication, temperature not specified in the publication); Streptomyces griseolus [Hayashi 2010]
- 0.0065 mM for 1alpha-hydroxyvitamin D3 (25-hydroxylation, mutant R73V/R84A, pH not specified in the publication, temperature not specified in the publication); Streptomyces griseolus [Hayashi 2010]

kcat:
- 0.0009 s-1 for 1alpha,25-dihydroxyvitamin D3 (26-hydroxylation, mutant R73V/R84A, pH not specified in the publication, temperature not specified in the publication); Streptomyces griseolus [Hayashi 2010]
- 0.0023 s-1 for 25-hydroxyvitamin D3 (1alpha-hydroxylation, mutant R73V/R84A, pH not specified in the publication, temperature not specified in the publication); Streptomyces griseolus [Hayashi 2010]
- 0.0023 s-1 for vitamin D3 (25-hydroxylation, mutant R73V/R84A, pH not specified in the publication, temperature not specified in the publication); Streptomyces griseolus [Hayashi 2010]
- 0.035 s-1 for 1alpha-hydroxyvitamin D3 (25-hydroxylation, mutant R73V/R84A, pH not specified in the publication, temperature not specified in the publication); Streptomyces griseolus [Hayashi 2010]

kcat/KM:
- 0.67 mM-1 s-1 for vitamin D3 (25-hydroxylation, mutant R73V/R84A, pH not specified in the publication, temperature not specified in the publication); Streptomyces griseolus [Hayashi 2010]
- 0.72 mM-1 s-1 for 1alpha,25-dihydroxyvitamin D3 (26-hydroxylation, mutant R73V/R84A, pH not specified in the publication, temperature not specified in the publication); Streptomyces griseolus [Hayashi 2010]
- 1.03 mM-1 s-1 for 25-hydroxyvitamin D3 (1alpha-hydroxylation, mutant R73V/R84A, pH not specified in the publication, temperature not specified in the publication); Streptomyces griseolus [Hayashi 2010]
- 5.5 mM-1 s-1 for 1alpha-hydroxyvitamin D3 (25-hydroxylation, mutant R73V/R84A, pH not specified in the publication, temperature not specified in the publication); Streptomyces griseolus [Hayashi 2010]

Specific activity:
- wild-type, 1alpha-hydroxyvitamin D3 hydroxylation activity at C25 2.8 mmol of product per min and mol of protein, 25-hydroxyvitamin D3 hydroxylation activity at C1alpha 2.1 mmol of product per min and mol of protein; Streptomyces griseolus [Sugimoto 2008]

Variants:
- I243A (complete loss of activity); Streptomyces griseolus [Sugimoto 2008]
- I293A (1alpha-hydroxyvitamin D3 hydroxylation activity at C25 5.4 mmol of product per min and mol of protein, 25-hydroxyvitamin D3 hydroxylation activity at C1alpha 3.4 mmol of product per min and mol of protein); Streptomyces griseolus [Sugimoto 2008]
- L180A (complete loss of activity); Streptomyces griseolus [Sugimoto 2008]
- R193A (1alpha-hydroxyvitamin D3 hydroxylation activity at C25 0.48 mmol of product per min and mol of protein, 25-hydroxyvitamin D3 hydroxylation activity at C1alpha 0.72 mmol of product per min and mol of protein); Streptomyces griseolus [Sugimoto 2008]
- R193K (complete loss of activity); Streptomyces griseolus [Sugimoto 2008]
- R193Q (1alpha-hydroxyvitamin D3 hydroxylation activity at C25 0.33 mmol of product per min and mol of protein, 25-hydroxyvitamin D3 hydroxylation activity at C1alpha 0.31 mmol of product per min and mol of protein); Streptomyces griseolus [Sugimoto 2008]
- R73A (1alpha-hydroxyvitamin D3 hydroxylation activity at C25 30.9 mmol of product per min and mol of protein, 25-hydroxyvitamin D3 hydroxylation activity at C1alpha 20.8 mmol of product per min and mol of protein); Streptomyces griseolus [Sugimoto 2008]
- R73A/R84A (variant is also capable of converting vitamin D2 to its active form, that is, 1alpha,25-dihydroxyvitamin D2, via 25-hydroxyvitamin D2, with its 1alpha-hydroxylation activity toward 25-hydroxyvitamin D2 being much lower than that toward 25-hydroxyvitamin D3. The substitutions enhance both 25- and 26-hydroxylation activity toward vitamin D2. After 25-hydroxylation of vitamin D2, further hydroxylation at C26 may occur frequently without the release of 25-hydroxyvitamin D2 from the substrate-binding pocket); Streptomyces griseolus [Hayashi 2016]
- R73V/R84A (highly active mutant, kinetic and crystallization data); Streptomyces griseolus [Hayashi 2010]
- R73V/R84A (mutant exhibits 435- and 110fold higher kcat/Km values for the 25-hydroxylation of 1alpha-hydroxyvitamin D3 and 1alpha-hydroxylation of 25-hydroxyvitamin D3, respectively, compared with the wild-type); Streptomyces griseolus [Hayashi 2008]
- R73V/R84A (variant is also capable of converting vitamin D2 to its active form, that is, 1alpha,25-dihydroxyvitamin D2, via 25-hydroxyvitamin D2, with its 1alpha-hydroxylation activity toward 25-hydroxyvitamin D2 being much lower than that toward 25-hydroxyvitamin D3. The substitutions enhance both 25- and 26-hydroxylation activity toward vitamin D2. After 25-hydroxylation of vitamin D2, further hydroxylation at C26 may occur frequently without the release of 25-hydroxyvitamin D2 from the substrate-binding pocket); Streptomyces griseolus [Hayashi 2016]
- R84A (1alpha-hydroxyvitamin D3 hydroxylation activity at C25 75.7 mmol of product per min and mol of protein, 25-hydroxyvitamin D3 hydroxylation activity at C1alpha 34.5 mmol of product per min and mol of protein); Streptomyces griseolus [Sugimoto 2008]
- R84F (mutation gives preference to the 1alpha-hydroxylation of 25-hydroxyvitamin D 3 over the 25-hydroxylation of 1alpha-hydroxyvitamin D 3, opposite to the wild type); Streptomyces griseolus [Hayashi 2008]
- R89A (1alpha-hydroxyvitamin D3 hydroxylation activity at C25 0.25 mmol of product per min and mol of protein, no 25-hydroxyvitamin D3 hydroxylation activity at C1alpha); Streptomyces griseolus [Sugimoto 2008]
- S236A (1alpha-hydroxyvitamin D3 hydroxylation activity at C25 4.6 mmol of product per min and mol of protein, 25-hydroxyvitamin D3 hydroxylation activity at C1alpha 3.4 mmol of product per min and mol of protein); Streptomyces griseolus [Sugimoto 2008]
- V181A (complete loss of activity); Streptomyces griseolus [Sugimoto 2008]
- V88A (1alpha-hydroxyvitamin D3 hydroxylation activity at C25 1.52 mmol of product per min and mol of protein, 25-hydroxyvitamin D3 hydroxylation activity at C1alpha 0.34 mmol of product per min and mol of protein); Streptomyces griseolus [Sugimoto 2008]

Crystal structure:
- structure of the mutant R73V/R84A with 1alpha,25-dihydroxyvitamin D3, a hydrogen-bond network including the 1alpha-hydroxyl group and several water molecules play an important role in the substrate-binding for 26-hydroxylation; Streptomyces griseolus [Hayashi 2010]
- wild-type to 1.5 A resolution, and mutant R84A, native protein and in complex with 1alpha,25-dihydroxyvitamin D3. The compound is positioned 11 A from the iron atom along the I helix within the pocket. The loss of two hydrogen bonds in the R84A mutant increases the adaptability of the B and F helices, creating a transient binding site; Streptomyces griseolus [Sugimoto 2008]

Cloning:
- expression in Escherichia coli; Streptomyces griseolus [Sawada 2004, Hayashi 2016, Sugimoto 2008]
- expression in Streptomyces lividans; Streptomyces griseolus [Hayashi 2010]

Purification:
- recombinant protein; Streptomyces griseolus [Sawada 2004]

Application:
- synthesis (expression of mutant R73V/R84A in Streptomyces lividans TK23 cells under the control of the tipA promoter leads to synthesis of 25-hydroxyvitamin D3 and large amounts of 1alpha,25-dihydroxyvitamin D3. In addition, polar metabolites 1alpha,25(R),26-trihydroxyvitamin D3 and 1alpha,25(R),26-trihydroxyvitamin D3 are observed at a ratio of 5:1); Streptomyces griseolus [Hayashi 2010]

Names used:
- CYP105A1; Streptomyces griseolus [Sawada 2004, Hayashi 2016]
- cytochrome P450SU-1; Streptomyces griseolus [Sawada 2004]
- vitamin D3 dihydroxylase; Streptomyces griseolus [Sawada 2004]

References:
[Sawada 2004] Sawada, N.; Sakaki, T.; Yoneda, S.; Kusudo, T.; Shinkyo, R.; Ohta, M.; Inouye, K. Conversion of vitamin D3 to 1alpha,25-dihydroxyvitamin D3 by Streptomyces griseolus cytochrome P450SU-1 (2004), Biochem. Biophys. Res. Commun., 320, 156-164.
[Hayashi 2016] Hayashi, K.; Yasuda, K.; Yogo, Y.; Takita, T.; Yasukawa, K.; Ohta, M.; Kamakura, M.; Ikushiro, S.; Sakaki, T. Sequential hydroxylation of vitamin D2 by a genetically engineered CYP105A1 (2016), Biochem. Biophys. Res. Commun., 473, 853-858.
[Hayashi 2008] Hayashi, K.; Sugimoto, H.; Shinkyo, R.; Yamada, M.; Ikeda, S.; Ikushiro, S.; Kamakura, M.; Shiro, Y.; Sakaki, T. Structure-based design of a highly active vitamin D hydroxylase from Streptomyces griseolus CYP105A1 (2008), Biochemistry, 47, 11964-11972.
[Sugimoto 2008] Sugimoto, H.; Shinkyo, R.; Hayashi, K.; Yoneda, S.; Yamada, M.; Kamakura, M.; Ikushiro, S.; Shiro, Y.; Sakaki, T. Crystal structure of CYP105A1 (P450SU-1) in complex with 1alpha,25-dihydroxyvitamin D3 (2008), Biochemistry, 47, 4017-4027.
[Hayashi 2010] Hayashi, K.; Yasuda, K.; Sugimoto, H.; Ikushiro, S.; Kamakura, M.; Kittaka, A.; Horst, R.L.; Chen, T.C.; Ohta, M.; Shiro, Y.; Sakaki, T. Three-step hydroxylation of vitamin D3 by a genetically engineered CYP105A1: enzymes and catalysis (2010), FEBS J., 277, 3999-4009.